Nascent polypeptide-associated complex, EGD1-EGD2 variant
Organism: Saccharomyces cerevisiae S288C
Complex Portal accession: CPX-1306
Also called: NAC
Assembly: Heterodimer

Reversibly binds to cytoplasmic ribosomes and interacts with nascent polypeptides emerging from the ribosome to prevent them from incorrect interactions, thus controlling the early protein folding processes and preventing aggregation or degradation of newly synthesized proteins. The EGD1-EGD2 variant appears to be the dominant form of the complex formed in vivo and has a preference for ribosomes translating metabolic enzymes as well as secretory and membrane proteins. By binding to the first 30-50 amino acids to be translated, the complex prevents mitochondrial precursor proteins synthesized in the cytosol from forming a basic, amphipathic helix. This enables this targeting sequence to first bind to chaperones and mitochondrial import stimulating factors and then to the outer membrane translocase complex (CPX-474) on the mitochondrial surface.

Gene Ontology: 'de novo' cotranslational protein folding (GO:0051083); unfolded protein binding (GO:0051082); nascent polypeptide-associated complex (GO:0005854); cytoplasm (GO:0005737)

Components:
1. EGD2 (Nascent polypeptide-associated complex subunit alpha, UniProt P38879), 1 copy
2. EGD1 (Nascent polypeptide-associated complex subunit beta-1, UniProt Q02642), 1 copy

Evidence: physical interaction evidence used in manual assertion (ECO:0000353); intact:EBI-2272441
References: PMID 10219998, PMID 26618777